Reaction: S-adenosyl-L-homocysteine (MNXM1102167) + Hyp(4-b1)Ara(2-b1)Ara(2-a1)Gal(5-b1)MeAra (MNXM149072) = S-adenosyl-L-methionine (MNXM1363767) + Hyp(4-b1)Ara(2-b1)Ara(2-a1)Gal(5-b1)Ara (MNXM147485)
Not balanced or not checked.
Compounds:
- S-adenosyl-L-homocysteine (MNXM1102167; chebi:57856), C14H20N6O5S, charge 0, SMILES NC1=NC=NC2=C1N=CN2[C@@H]1O[C@H](CSCC[C@H]([NH3+])C(=O)[O-])[C@@H](O)[C@H]1O
- Hyp(4-b1)Ara(2-b1)Ara(2-a1)Gal(5-b1)MeAra (MNXM149072; biggM:4hproaraaragalmeara)
- S-adenosyl-L-methionine (MNXM1363767; chebi:59789), C15H23N6O5S, charge 1, SMILES C[S+](CC[C@H]([NH3+])C(=O)[O-])C[C@H]1O[C@@H](N2C=NC3=C2N=CN=C3N)[C@H](O)[C@@H]1O
- Hyp(4-b1)Ara(2-b1)Ara(2-a1)Gal(5-b1)Ara (MNXM147485; biggM:4hproaraaragalara)

The same reaction in each source database:
- BiGG: H+ + Hyp(4-b1)Ara(2-b1)Ara(2-a1)Gal(5-b1)MeAra + S-Adenosyl-L-homocysteine = Hyp(4-b1)Ara(2-b1)Ara(2-a1)Gal(5-b1)Ara + S-Adenosyl-L-methionine
- ModelSEED: S-Adenosyl-L-methionine + Hyp(4-b1)Ara(2-b1)Ara(2-a1)Gal(5-b1)Ara = S-Adenosyl-homocysteine + H+ + Hyp(4-b1)Ara(2-b1)Ara(2-a1)Gal(5-b1)MeAra

Names: S-Adenosyl-L-methionine:O-arabinoglycan 3-methyltransferase (4hproaraaragalmeara); R_A3MT

Source identifiers: BiGG A3MT, ModelSEED rxn35332
MetaNetX MNXR190482
